L-glutamate gamma-semialdehyde dehydrogenase
Rhea reaction RHEA:31155

Enzyme classification: EC 1.2.1.88, L-glutamate gamma-semialdehyde dehydrogenase
Equation: (3R,5S)-1-pyrroline-3-hydroxy-5-carboxylate + NAD(+) + 2 H2O = (4S)-4-hydroxy-L-glutamate + NADH + H(+)
Left side:
- (3R,5S)-1-pyrroline-3-hydroxy-5-carboxylate: CHEBI:62612; formula C5H6NO3, charge -1; SMILES O=C([O-])[C@@H]1C[C@@H](O)C=N1
- NAD(+) [NAD(1−)]: CHEBI:57540; formula C21H26N7O14P2, charge -1; SMILES NC(=O)c1ccc[n+]([C@@H]2O[C@H](COP(=O)([O-])OP(=O)([O-])OC[C@H]3O[C@@H](n4cnc5c(N)ncnc54)[C@H](O)[C@@H]3O)[C@@H](O)[C@H]2O)c1
- 2 x H2O [water]: CHEBI:15377; formula H2O, charge 0; SMILES O
Right side:
- (4S)-4-hydroxy-L-glutamate [erythro-4-hydroxy-L-glutamate(1−)]: CHEBI:6331; formula C5H8NO5, charge -1; SMILES [NH3+][C@@H](C[C@@H](O)C(=O)[O-])C(=O)[O-]
- NADH [NADH(2−)]: CHEBI:57945; formula C21H27N7O14P2, charge -2; SMILES NC(=O)C1=CN([C@@H]2O[C@H](COP(=O)([O-])OP(=O)([O-])OC[C@H]3O[C@@H](n4cnc5c(N)ncnc54)[C@H](O)[C@@H]3O)[C@@H](O)[C@H]2O)C=CC1
- H(+) [hydron]: CHEBI:15378; formula H, charge 1; SMILES [H+]
Reaction SMILES (left to right): O=C([O-])[C@@H]1C[C@@H](O)C=N1.NC(=O)C1=CC=C[N+]([C@@H]2O[C@H](COP(=O)([O-])OP(=O)([O-])OC[C@H]3O[C@@H](N4C=NC5=C4N=CN=C5N)[C@H](O)[C@@H]3O)[C@@H](O)[C@H]2O)=C1.[H]O[H].[H]O[H]>>[NH3+][C@@H](C[C@@H](O)C(=O)[O-])C(=O)[O-].NC(=O)C1=CN([C@@H]2O[C@H](COP(=O)([O-])OP(=O)([O-])OC[C@H]3O[C@@H](N4C=NC5=C4N=CN=C5N)[C@H](O)[C@@H]3O)[C@@H](O)[C@H]2O)C=CC1.[H+]
Status: approved, chemically balanced.
Cross-references: MetaCyc HYDROXYPYRROLINEDEH-RXN; Reactome R-HSA-6784402.3; Reactome R-HSA-9929439.1; KEGG R04444
